3-Hydroxyisovalerate
KEGG compound C20827
Also called: 3-Hydroxy-3-methylbutyrate

Properties
- Formula: C5H10O3
- Exact mass: 118.0630
- Mol weight: 118.13

Reactions
- 3-Hydroxyisovaleryl-CoA <=> 3-Hydroxyisovalerate (R10759)

Pathways
- Valine, leucine and isoleucine degradation (map00280)
- Metabolic pathways (map01100)

Cross-references
- PubChem: 254741293
